MNXR182946: Acyl-CoA:2-acylglycerol O-acyltransferase

Reaction: CoA (MNXM727276) + 1,2-Diacyl-sn-glycerol (MNXM738572) = Acyl-CoA (MNXM729261) + Glyceride (MNXM733610)
Not balanced or not checked.
Compounds:
- CoA (MNXM727276; chebi:57287), C21H32N7O16P3S, charge -4, SMILES CC(C)(COP(=O)([O-])OP(=O)([O-])OC[C@H]1O[C@@H](N2C=NC3=C2N=CN=C3N)[C@H](O)[C@@H]1OP(=O)([O-])[O-])[C@@H](O)C(=O)NCCC(=O)NCCS
- 1,2-Diacyl-sn-glycerol (MNXM738572; seedM:cpd19004), C5H6O5*2, charge 0, SMILES [*]C(=O)OCC(CO)OC([*])=O
- Acyl-CoA (MNXM729261; seedM:cpd11611), C22H31N7O17P3S*, charge -4, SMILES [*]C(=O)SCCNC(=O)CCNC(=O)[C@H](O)C(C)(C)COP(=O)([O-])OP(=O)([O-])OC[C@H]1O[C@@H](N2C=NC3=C(N)N=CN=C32)[C@H](O)[C@@H]1OP(=O)([O-])[O-]
- Glyceride (MNXM733610; seedM:cpd01297), C4H7O4*, charge 0, SMILES [*]C(=O)OCC(O)CO

The same reaction in each source database:
- ModelSEED rxn39418 (Acyl-CoA:2-acylglycerol O-acyltransferase): Glyceride + Acyl-CoA = CoA + 1,2-Diacyl-sn-glycerol
